L-histidine biosynthesis in Lachnospira eligens (strain ATCC 27750 / DSM 3376 / VPI C15-48 / C15-B4) (Eubacterium eligens)

Class: Amino-acid biosynthesis

Sub-pathway: L-histidine from 5-phospho-alpha-D-ribose 1-diphosphate
Step 1 of 9: ATP phosphoribosyltransferase, gene hisG (EUBELI_01023), UniProt C4Z0B1, EC 2.4.2.17
  1-(5-phospho-beta-D-ribosyl)-ATP + diphosphate = 5-phospho-alpha-D-ribose 1-diphosphate + ATP [RHEA:18473]
  Location: Cytoplasm
  Evidence for the pathway: by sequence model
